Organism: Homo sapiens

Regulation collected from pathway and interaction resources:
FGFR3 (Fibroblast growth factor receptor 3) acts on [this gene product] [IntAct, PhosphoPoint, SPIKE; PMID 16169070, 32814053]
Signalling regulators without a cited paper, each acts on [this gene product]: TRIM24 [PhosphoPoint]

Intercellular roles and location: intracellular

Target: GUSBP1
Identifier: Q15486
Protein name: Putative inactive beta-glucuronidase-like protein SMA3